One subsystem of iUTI89_1310, a genome-scale metabolic model of Escherichia coli UTI89: 2 reactions and 2 genes.

1. Iron transporter
   Iron [extracellular space] ⇌ Iron [periplasm]
   Genes: ybtP [UTI89_C2181] or UTI89_C2180

2. Iron transporter
   Iron [periplasm] ⇌ Iron [cytosol]
   Genes: ybtP [UTI89_C2181] or UTI89_C2180

Subsystem: iron metabolism